MNXR152899: N-Acetyl-D-glucosamine(anhydrous)N-Acetylmuramyl-tetrapeptide L,D-carboxypeptidase

Reaction: D-alanine + N-Acetyl-D-glucosamine(anhydrous)N-Acetylmuramyl-tripeptide = N-Acetyl-D-glucosamine(anhydrous)N-Acetylmuramyl-tetrapeptide + H2O
Mass and charge balanced.
Compounds:
- D-alanine (MNXM1105731; chebi:57416), C3H7NO2, charge 0, SMILES C[C@@H]([NH3+])C(=O)[O-]
- N-Acetyl-D-glucosamine(anhydrous)N-Acetylmuramyl-tripeptide (MNXM63489; biggM:anhgm3p), C34H52N6O19, charge -2, SMILES CC(=O)NC1=COC(CO)C(OC2OC(CO)C(O)C(O)C2NC(C)=O)C1OC(C)C(=O)NC(C)C(=O)NC(CCC(=O)[O-])C(=O)NC(CCCC([NH3+])C(=O)[O-])C(=O)[O-]
- N-Acetyl-D-glucosamine(anhydrous)N-Acetylmuramyl-tetrapeptide (MNXM739017; biggM:anhgm4p), C37H57N7O20, charge -2, SMILES CC(=O)NC1=COC(CO)C(OC2OC(CO)C(O)C(O)C2NC(C)=O)C1OC(C)C(=O)NC(C)C(=O)NC(CCC(=O)[O-])C(=O)NC(CCCC([NH3+])C(=O)[O-])C(=O)NC(C)C(=O)[O-]
- H2O (WATER; mnx:WATER), H2O, charge 0, SMILES [H]O[H]

The same reaction in each source database:
- BiGG AGM4PCP (N-Acetyl-D-glucosamine(anhydrous)N-Acetylmuramyl-tetrapeptide L,D-carboxypeptidase): D-Alanine + N-Acetyl-D-glucosamine(anhydrous)N-Acetylmuramyl-tripeptide = N-Acetyl-D-glucosamine(anhydrous)N-Acetylmuramyl-tetrapeptide + H2O H2O
- BiGG AGM4PCPpp (N-Acetyl-D-glucosamine(anhydrous)N-Acetylmuramyl-tetrapeptide L,D-carboxypeptidase (periplasmic)): D-Alanine + N-Acetyl-D-glucosamine(anhydrous)N-Acetylmuramyl-tripeptide = N-Acetyl-D-glucosamine(anhydrous)N-Acetylmuramyl-tetrapeptide + H2O H2O
